Pathway figure: Figure illustrates the multi‐step enzymatic pathway for melatonin synthesis in microorganisms (Yeast, algae, fungi, bacteria, and E
Paper: Melatonin‐Producing Microorganisms: A Rising Research Interest in Their Melatonin Biosynthesis and Effects on Crops. Sang‐Mo Kang, et al. J Pineal Res. 2025 Sep 22;77(5). PMC12452222, F1
Candidate Homo sapiens genes, from OCR of the figure and alias matching: COMT, AANAT, ASMT, GNAS

Caption: The figure illustrates the multi‐step enzymatic pathway for melatonin synthesis in microorganisms (Yeast, algae, fungi, bacteria, and E. coil). It details the key enzymes involved in the sequential conversion of tryptophan to melatonin. tryptophan decarboxylase (TDC), tryptophan hydroxylase (TPH), and tryptamine 5‐ hydroxylase (T5H), phenylalanine 4‐hydroxylase (P4H), 5‐hydroxy‐l‐tryptophan decarboxylase (DDC), aromatic l‐amino acid decarboxylase (AADC), caffeic acid O‐methyltransferase (COMT), Escherichia coil RimI (EcRimI), N‐acetylserotonin methyltransferase (ASMT), serotonin N‐acetyltransferase (SNAT), arylalkylamine N‐acetyltransferase (AANAT), PAA1 (polyamine acetyltransferase), HPA2 (histone acetyltransferase), GNA1 (glucosamine‐6‐phosphate N‐acetyltransferase), and hydroxyindole‐O‐methyltransferase (HIOMT). Both dashed lines and questioned marks present unidentified enzymes and pathways
